Causal activity model. Organism: Saccharomyces cerevisiae S288C.

1. choline kinase activity, enabled by CKI1 [GO_REF:0000123]
   choline + ATP(4-) => hydron + choline phosphate(1-) + ADP(3-) [GO_REF:0000123]
   occurs in: cytosol [GO_REF:0000123]
   part of: CDP-choline pathway [GO_REF:0000123]
   provides input for step 2 (PCT1 choline-phosphate cytidylyltransferase activity) [GO_REF:0000123]
2. choline-phosphate cytidylyltransferase activity, enabled by PCT1 [GO_REF:0000123]
   hydron + choline phosphate(1-) + CTP(4-) => diphosphoric acid + CDP-choline(1-) [GO_REF:0000123]
   occurs in: cytosol [GO_REF:0000123]
   part of: CDP-choline pathway [GO_REF:0000123]
   provides input for step 3 (CPT1 diacylglycerol cholinephosphotransferase activity) [GO_REF:0000123]
3. diacylglycerol cholinephosphotransferase activity, enabled by CPT1 [GO_REF:0000123]
   1,2-diacyl-sn-glycerol + CDP-choline(1-) => hydron + 1,2-diacyl-sn-glycero-3-phosphocholine(1+) + cytidine 5'-monophosphate(2-) [GO_REF:0000123]
   occurs in: cytosol [GO_REF:0000123]
   part of: CDP-choline pathway [GO_REF:0000123]

Gene products: CKI1, CPT1, PCT1

Model: phosphatidylcholine biosynthesis I